# Amitifadine hydrochloride (USAN)
KEGG drug D10089

[Properties]
- Formula: C11H11Cl2N. HCl
- Exact mass: 263.0035
- Mol weight: 264.57

[Efficacy]
- Antidepressant

[Targets]
- SLC6A4 (HTT)
- SLC6A2 (NAT1)
- SLC6A3 (DAT1)

[Pathways of the targets]
- Synaptic vesicle cycle (hsa04721)
- Serotonergic synapse (hsa04726)
- Dopaminergic synapse (hsa04728)

[Classification]
- Target-based classification of drugs > Transporters > Solute carrier family > SLC6 > SLC6A2 (NAT1)
- Target-based classification of drugs > Transporters > Solute carrier family > SLC6 > SLC6A3 (DAT1)
- Target-based classification of drugs > Transporters > Solute carrier family > SLC6 > SLC6A4 (HTT)

[Comment]
- Treatment of depression
- Chemical structure group: DG01386

[Cross-references]
- CAS: 410074-74-7
- PubChem: 135626808
- LigandBox: D10089
